One subsystem of OptFlux repository model iAK692, a genome-scale metabolic model of an organism that the file does not name: 2 reactions.

reaction | equation | compartment | EC | gene rule | PMID
Ethanol transport via diffusion (extracellular to periplasm) | ethanol [cytosol] <-> ethanol [extra_organism] | several | - | - | - Closed in the default model.
Boundary reactions, extra_organism, closed by default: ethanol.

Subsystem: Ethanol exchange